Glycogen biosynthesis in Xanthomonas citri pv. citri (strain 306)

Class: Glycan biosynthesis

Member: Glycogen synthase, gene glgA (XAC0425), UniProt Q8PQA3, EC 2.4.1.21
  [(1->4)-alpha-D-glucosyl](n) + ADP-alpha-D-glucose = [(1->4)-alpha-D-glucosyl](n+1) + ADP + H(+) [RHEA:18189]
  Evidence for the pathway: by sequence model
Member: 1,4-alpha-glucan branching enzyme GlgB 1, gene glgB1 (XAC0156), UniProt Q8PR13, EC 2.4.1.18
  Transfers a segment of a (1->4)-alpha-D-glucan chain to a primary hydroxy group in a similar glucan chain.
  Function: Catalyzes the formation of the alpha-1,6-glucosidic linkages in glycogen by scission of a 1,4-alpha-linked oligosaccharide from growing alpha-1,4-glucan chains and the subsequent attachment of the oligosaccharide to the alpha-1,6 position.
Member: 1,4-alpha-glucan branching enzyme GlgB 2, gene glgB2 (XAC0426), UniProt Q8PQA2, EC 2.4.1.18
  Transfers a segment of a (1->4)-alpha-D-glucan chain to a primary hydroxy group in a similar glucan chain.
  Function: Catalyzes the formation of the alpha-1,6-glucosidic linkages in glycogen by scission of a 1,4-alpha-linked oligosaccharide from growing alpha-1,4-glucan chains and the subsequent attachment of the oligosaccharide to the alpha-1,6 position.
